EC 1.8.1.9: thioredoxin-disulfide reductase (BRENDA) (part 4 of 22)

Substrates and products:
- NTRC shows both NADPH-dependent thioredoxin reductase and thioredoxin-like dithiol-disulfide oxidoreductase activities; Chlorella vulgaris, Chlorella vulgaris Beijerinck IAM C-27 [Machida 2009]
- R73G, R73D, and K36A site-directed mutants of thioredoxin are impaired to different extents in their ability to be reduced by TrxR; Escherichia coli [Negri 2010]
- TR3 does not have catalytic preferences for mitochondrial thioredoxin versus cytosolic thioredoxin; Mus musculus [Turanov 2006]
- TrxR from Thermococcus onnurineus strain NA1 is known to catalyze the reduction of disulfide bonds of a Pdo protein by the electrons provided by NAD(P)H; Thermococcus onnurineus [Jung 2020]
- TrxRB3 also displays NADH oxidase activity; Saccharolobus solfataricus [Ruggiero 2009]
- TrxRB3 is endowed with an additional NADH oxidase activity; Saccharolobus solfataricus [Ruggiero 2009]
- a redox couple consiting of protein disulfide oxidoreductase Ton_0319 and thioredoxin reductase has intracellular cystine-reducing activity, permitting recycling of cysteine. Cysteine or cystine is essentially required for DMSO reduction by whole cells and cell extracts; Thermococcus onnurineus [Choi 2016]
- after successful cloning, overexpression and purification of PrxIII,18 Trx2 and TRR2, the PrxIII pathway is reconstituted and studied in vitro; Homo sapiens [Cao 2007]
- binding of NADP+ enhances the ability of Ntr2 to bind thioredoxin; Hordeum vulgare subsp. vulgare [Kirkensgaard 2014]
- ebselen, 4,4'-bistrifluoromethyl-diphenyl diselenide, 2,4,6,2',4',6-hexamethyldiphenyl diselenide, and 4,4'-biscarboxydiphenyl diselenide are no substrates; Rattus norvegicus [de Freitas 2011]
- enzyme does not reduce ubiquinone-10; Escherichia coli [Xia 2003]
- enzyme shows additionally NADH oxidase activity; Saccharolobus solfataricus [Ruocco 2004]
- isoform TrxR1 shows broad activity with thioredoxins from Escherichia coli, sheep, and Haemonchus contortus, while isoform TrxR2 has high activity only with the mitochondrial Haemonchus contortus thioredoxin; Haemonchus contortus [Hudson 2010]
- isoform TrxR2 cannot reduce lipoic acid; Homo sapiens [Rackham 2011]
- no substrate: chloroplastic thioredoxin x; Nicotiana benthamiana [Bernal-Bayard 2014]
- no substrates: ferredoxin, flavodoxin; Leptospira interrogans serovar Copenhageni, Leptospira biflexa serovar Patoc, Leptospira interrogans serovar Copenhageni Fiocruz L1-130, Leptospira biflexa serovar Patoc ATCC 23582 [Sasoni 2016]
- redox system for electron transfer in the complex of apoenzyme, FAD and thioredoxin with NADPH or other electron acceptors; Escherichia coli, Homo sapiens, Triticum aestivum, Plasmodium falciparum [Lennon 1996, Oblong 1993, Wang 1996, Serrato 2002, Krnajski 2000]
- reduction of thioredoxin by NADPH is virtually complete, equilibrium constant is 48 at pH 7; Escherichia coli, Escherichia coli B / ATCC 11303, Escherichia coli Crookes, Escherichia coli M191-6 [Williams 1976]
- slowly reduces other proteins, e.g. insulin, lipoate and ribonuclease; Triticum aestivum, Escherichia coli [Suske 1979, Moore 1964]
- specific for NADPH, B side of nicotinamide ring; Bos taurus, Rattus norvegicus [Lundström 1990, Larsson 1973]
- sulforaphane is an inducer for thioredoxin reductase. The dietary isothiocyanate, sulforaphane, is important in the regulation of thioredoxin reductase/thioredoxin redox system in cells; Homo sapiens [Bacon 2007]
- the enzyme (TrxR) shows a weak ferredoxin/flavodoxin NADP+ oxidoreductase activity toward the flavodoxin-like protein NrdI; Bacillus cereus, Bacillus cereus ATCC 14579 [Shoor 2021]
- the enzyme catalyzes the reduction of protein-disulfide oxidoreductase PhRP (PH0178); Pyrococcus horikoshii, Pyrococcus horikoshii DSM 12428 [Kashima 2003]
- the enzyme does not reduce hydrogen peroxide or insulin; Caenorhabditis elegans [Lacey 2006]
- the enzyme has protein disulfide reductase activity with a thioredoxin domain at the C-terminus, able to conjugate both activities for 2-Cys peroxiredoxin reduction; Oryza sativa [Perez-Ruiz 2009a]
- the internal disulfide bond (CD7D5) of human neuroglobin can be reduced by thioredoxin reductase; Rattus norvegicus [Trandafir 2007]
- the thioredoxin reductase/thioredoxin system can reduce oxidized glutathione and S-nitrosoglutathione; Babesia bovis [Regner 2014]
- 1,4-naphthoquinone + NADPH + H+ -> ?; Mycobacterium leprae [Wang 1998]
- 2 ferricytochrome c + NADH -> 2 ferrocytochrome c + NAD+ + H+; Homo sapiens [Nalvarte 2004]
- 2-Cys peroxiredoxin + NADH -> ? (NADH is a poor electron donor for NTRC activity); Arabidopsis thaliana [Perez-Ruiz 2009b]
- 2-Cys peroxiredoxin + NADPH -> ? (NTRC is able to conjugate NADPH thioredoxin reductase and thioredoxin activities for the efficient reduction of 2-Cys peroxiredoxin); Arabidopsis thaliana [Perez-Ruiz 2009b]
- 2-Cys peroxiredoxin A + NADPH + H+ -> 2-Cys peroxiredoxin A disulfide + NADP+; Nicotiana benthamiana [Bernal-Bayard 2014]
- 2-Cys peroxiredoxin A + NADPH -> ?; Arabidopsis thaliana [Kirchsteiger 2009]
- 2-Cys peroxiredoxin B + NADPH + H+ -> 2-Cys peroxiredoxin B disulfide + NADP+; Nicotiana benthamiana [Bernal-Bayard 2014]
- 2-Cys peroxiredoxin B + NADPH -> ?; Arabidopsis thaliana [Kirchsteiger 2009]
- 4,4'-bischloro-diphenyl diselenide + NADPH + H+ -> ?; Rattus norvegicus [de Freitas 2011]
- 4,4'-bismethoxy-diphenyl diselenide + NADPH + H+ -> ?; Rattus norvegicus [de Freitas 2011]
- 5,5'-dithio-bis(2-nitrobenzoic acid) + NADH + H+ -> 5'-thionitrobenzoic acid + NAD+; Thermotoga maritima, Thermotoga maritima DSM 3109, Euglena gracilis, Medicago truncatula [Yang 2010b, Tamaki 2015, Montrichard 2019]
- 5,5'-dithio-bis(2-nitrobenzoic acid) + NADPH + H+ -> 5'-thionitrobenzoic acid + NADP+; Thermotoga maritima, Thermotoga maritima DSM 3109, Babesia bovis, Haemonchus contortus, Leptospira interrogans serovar Copenhageni, Leptospira biflexa serovar Patoc, Leptospira interrogans serovar Copenhageni Fiocruz L1-130, Leptospira biflexa serovar Patoc ATCC 23582, Pisum sativum, Euglena gracilis, Meleagris gallopavo, Medicago truncatula [Yang 2010b, Regner 2014, Lu 2013, Sasoni 2016, Smiri 2013, Tamaki 2015, Temel 2017, Montrichard 2019]
- 5,5'-dithiobis(2-nitrobenzoic acid) + dithiothreitol -> 2-nitro-5-thiobenzoate + oxidized dithiothreitol; Chlorella vulgaris, Chlorella vulgaris Beijerinck IAM C-27 [Machida 2009]
- 5,5'-dithiobis(2-nitrobenzoic acid) + NADH + H+ -> 2-nitro-5-thiobenzoate + NAD+; Medicago truncatula, Methanosarcina acetivorans [Alkhalfioui 2006, McCarver 2014]
- 5,5'-dithiobis(2-nitrobenzoic acid) + NADH + H+ -> 5'-thionitrobenzoic acid + NAD+; Entamoeba histolytica, Solanum lycopersicum, Deinococcus radiophilus, Deinococcus radiophilus ATCC 27603 [Arias 2012, Dai 2011, Seo 2010]
- 5,5'-dithiobis(2-nitrobenzoic acid) + NADPH + H+ -> 2-nitro-5-thiobenzoate + NADP+; Mus musculus, Medicago truncatula, Drosophila melanogaster, Caenorhabditis elegans, Homo sapiens, Sus scrofa, Rattus norvegicus, Hordeum vulgare, Schistosoma mansoni, Anopheles gambiae, Saccharomyces cerevisiae, Bos taurus, Emiliania huxleyi, Plasmodium berghei, Haemonchus contortus, Methanosarcina acetivorans [Gray 2007, Alkhalfioui 2006, Eckenroth 2007a, Eckenroth 2007b, Hu 2007, Qiu 2008, Liu 2008, Chew 2008, Marzano 2007, Shahpiri 2008, Angelucci 2008, Lacey 2008, Zhang 2009, Du 2009, Rengby 2009, Araie 2008, Cheng 2009, Sorrentino 2011, Javvadi 2010, Vergara 2010, Myers 2009, Prast-Nielsen 2010, Lo 2009, Kapoor 2009, Rigobello 2010]
- 5,5'-dithiobis(2-nitrobenzoic acid) + NADPH + H+ -> 2-nitro-5-thiobenzoate + NADP+; further papers [Yan 2009, Hudson 2010, McCarver 2014]
- 5,5'-dithiobis(2-nitrobenzoic acid) + NADPH + H+ -> 2-nitro-5-thiobenzoate + NADP+ (C-terminal tetrapeptide sequences is Gly-Cys-Sec-Gly. Changing the C-terminal carboxylate of mTR3 to a carboxamide increases the activity of the enzyme. If the selenium content is normalized for both samples, the carboxamide mutant has nearly twice the activity as the semisynthetic wild-type carboxylate enzyme); Mus musculus [Eckenroth 2007b]
- 5,5'-dithiobis(2-nitrobenzoic acid) + NADPH + H+ -> 5'-thionitrobenzoic acid + NADP+; Entamoeba histolytica, Solanum lycopersicum, Homo sapiens, Deinococcus radiophilus, Deinococcus radiophilus ATCC 27603 [Arias 2012, Dai 2011, Yuan 2010, Seo 2010]
- 5,5'-dithiobis(2-nitrobenzoic acid) + NADPH + H+ -> 5'-thionitrobenzoic acid + NADP+ (isoform TrxR2 displays strikingly lower activity with 5,5'-dithiobis(2-nitrobenzoic acid) compared to isoform TrxR1); Homo sapiens [Rackham 2011]
- 5,5'-dithiobis(2-nitrobenzoic acid) + NADPH + H+ -> thionitrobenzoic acid + NADP+; Homo sapiens [Tibodeau 2009]
- 5,5'-dithiobis(2-nitrobenzoic acid) + NADPH -> 2-nitro-5-thiobenzoate + NADP; Rattus norvegicus [Fang 2006]
- 5,5'-dithiobis(2-nitrobenzoic acid) + NADPH -> 2-nitro-5-thiobenzoate + NADP+; Drosophila melanogaster, Aeropyrum pernix, Anopheles gambiae, Fasciola hepatica, Taenia crassiceps, Caenorhabditis elegans, Rattus norvegicus, Homo sapiens, Mus musculus, Medicago truncatula, Chlorocebus aethiops, Saccharolobus solfataricus, Arabidopsis sp., Entamoeba histolytica [Missirlis 2002, Jeon 2002, Bauer 2003a, Maggioli 2004, Rendon 2004, Lacey 2006, Lu 2006, Urig 2006, Johansson 2006, Gray 2007, Alkhalfioui 2006, Karunasinghe 2006, Powis 2006, Kang 2006, Omata 2006, Ruocco 2004, Stenbaek 2008, Arias 2007]
- 5,5'-dithiobis(2-nitrobenzoic acid) + NADPH -> 2-nitro-5-thiobenzoate + NADP+ (coupled assay); Escherichia coli, Rattus norvegicus, Plasmodium falciparum, Homo sapiens, Bos taurus, Drosophila melanogaster, Mycobacterium leprae [O'Donnell 1985, Luthman 1982, Krnajski 2000, Liu 1997, Tamura 1996, Zhong 2000, Gilberger 1997, Nordberg 1998, Veine 1998, Gromer 2002, Missirlis 2002, Watabe 1999, Wang 1998, Gorlatov 1999]
- 5,5'-dithiobis(2-nitrobenzoic acid) + NADPH -> 2-nitro-5-thiobenzoate + NADP+ (i.e. DTNB); Homo sapiens, Escherichia coli, Daucus carota, Cereibacter sphaeroides, Cereibacter sphaeroides Y, Rattus norvegicus, Mus musculus, Bos taurus, Plasmodium falciparum, Drosophila melanogaster, Mycobacterium leprae [Schallreuter 1989a, Schallreuter 1989b, Schallreuter 1988, Russel 1985, Johnson 1987, Clement-Metral 1986, O'Donnell 1985, Luthman 1982, Grankvist 1982, Lik-Shing Tsang 1981, Krnajski 2000, Liu 1997, Tamura 1996, Zhong 2000, Gilberger 1997, Nordberg 1998, Veine 1998, Gromer 2002, Missirlis 2002, Watabe 1999, Wang 1998, Gorlatov 1999]
- 5,5'-dithiobis(2-nitrobenzoic acid) + NADPH -> 2-nitro-5-thiobenzoate + NADP+ (native thioredoxin-thioredoxin reductase fusion protein); Mycobacterium leprae [Wang 1998]
- 5,5'-dithiobis(2-nitrobenzoic acid) + NADPH -> 2-nitro-5-thiobenzoate + NADP+ (requires thioredoxin for reduction of DTNB); Escherichia coli, Cereibacter sphaeroides, Cereibacter sphaeroides Y, Mus musculus [Schallreuter 1989b, Clement-Metral 1986, O'Donnell 1985, Grankvist 1982]
- 5,5'-dithiobis(2-nitrobenzoicacid) + NADPH + H+ -> 5'-thionitrobenzoic acid + NADP+; Hordeum vulgare [Wulff 2011]
- 5,5'-dithiobis-(2-nitrobenzoic acid) + NADPH + H+ -> 2-nitro-5-thiobenzoate + NADP+; Escherichia coli, Homo sapiens, Rattus norvegicus [Chew 2010]
- 5,5'-dithiobis-(2-nitrobenzoic acid) + NADPH + H+ -> ?; Rattus norvegicus [Hondal 2011]
- 5-hydroxy-1,4-naphthoquinone + NADPH + H+ -> ?; Rattus norvegicus [Cheng 2009]
- [redox protein PhRP]-disulfide + NADH + H+ -> [redox protein PhRP]-dithiol + NAD+ (redox protein PhRP from PH0178); Pyrococcus furiosus, Pyrococcus furiosus OT-3 [Kashima 2003]
- [redox protein PhRP]-disulfide + NADPH + H+ -> [redox protein PhRP]-dithiol + NADP+ (redox protein PhRP from PH0178); Pyrococcus furiosus, Pyrococcus furiosus OT-3 [Kashima 2003]

References:
[Williams 1976] Williams, C.H. Flavin-containing dehydrogenases (1976), The Enzymes, 3rd Ed. (Boyer, P. D. , ed. ), 13, 89-173.
[Lundström 1990] Lundström, J.; Holmgren, A. Protein disulfide-isomerase is a substrate for thioredoxin reductase and has thioredoxin-like activity (1990), J. Biol. Chem., 265, 9114-9120.
[Schallreuter 1989a] Schallreuter, K.U.; Wood, J.M. Calcium regulates thioredoxin reductase in human metastatic melanoma (1989), Biochim. Biophys. Acta, 997, 242-247.
[Schallreuter 1989b] Schallreuter, K.U.; Pittelkow, M.R.; Wood, J.M. EF-Hands calcium binding regulates the thioredoxin reductase/thioredoxin electron transfer in human keratinocytes (1989), Biochem. Biophys. Res. Commun., 162, 1311-1316.
[Schallreuter 1988] Schallreuter, K.U.; Wood, J.M. The activity and purification of membrane-associated thioredoxin reductase from human metastatic melanotic melanoma (1988), Biochim. Biophys. Acta, 967, 103-109.
[Russel 1985] Russel, M.; Model, P. Direct cloning of the trxB gene that encodes thioredoxin reductase (1985), J. Bacteriol., 163, 238-242.
[Johnson 1987] Johnson, T.C.; Cao, R.Q.; Kung, J.E.; Buchanan, B.B. Thioredoxin and NADP-thioredoxin reductase from cultured carrot cells (1987), Planta, 171, 321-331.
[Clement-Metral 1986] Clement-Metral, J.D.; Höög, J.O.; Holmgren, A. Characterization of the thioredoxin system in the facultative phototroph Rhodobacter sphaeroides Y [published erratum appears in Eur J Biochem 1987 May 4;164(3):713] (1986), Eur. J. Biochem., 161, 119-126.
[O'Donnell 1985] O'Donnell, M.E.; Williams, C.H. Reaction of both active site thiols of reduced thioredoxin reductase with N-ethylmaleimide (1985), Biochemistry, 24, 7617-7621.
[Luthman 1982] Luthman, M.; Holmgren, A. Rat liver thioredoxin and thioredoxin reductase: purification and characterization (1982), Biochemistry, 21, 6628-6633.
[Grankvist 1982] Grankvist, K.; Holmgren, A.; Luthman, M.; Täljedal, I.B. Thioredoxin and thioredoxin reductase in pancreatic islets may participate in diabetogenic free-radical production (1982), Biochem. Biophys. Res. Commun., 107, 1412-1418.
[Lik-Shing Tsang 1981] Lik-Shing Tsang, M.; Weatherbee, J.A. Thioredoxin, glutaredoxin, and thioredoxin reductase from cultured HeLa cells (1981), Proc. Natl. Acad. Sci. USA, 78, 7478-7482.
[Suske 1979] Suske, G.; Wagner, W.; Follmann, H. NADPH-dependent thioredoxin reductase and a new thioredoxinn from wheat (1979), Z. Naturforsch. C, 34, 214-221.
[Larsson 1973] Larsson, A. Thioredoxin reductase from rat liver (1973), Eur. J. Biochem., 35, 346-349.
[Moore 1964] Moore, E.C.; Reichard, P.; Thelander, L. Enzymatic synthesis of desoxyribonucleotides. V. Purification and properties of thioredoxin reductase from Escherichia coli B (1964), J. Biol. Chem., 239, 3445-3452.
[Lennon 1996] Lennon, B.W.; Williams, C.H., Jr. Enzyme-monitored turnover of Escherichia coli thioredoxin reductase: insights for catalysis (1996), Biochemistry, 35, 4704-4712.
[Oblong 1993] Oblong, J.E.; Gasdaska, P.Y.; Sherrill, K.; Powis, G. Purification of human thioredoxin reductase: properties and characterization by absorption and circular dichroism spectroscopy (1993), Biochemistry, 32, 7271-7277.
[Wang 1996] Wang, P.F.; Veine, D.M.; Ahn, S.H.; Williams, C.H., Jr. A stable mixed disulfide between thioredoxin reductase and its substrate, thioredoxin: preparation and characterization (1996), Biochemistry, 35, 4812-4819.
[Serrato 2002] Serrato, A.J.; Perez-Ruiz, J.M.; Cejudo, F.J. Cloning of thioredoxin h reductase and characterization of the thioredoxin reductase-thioredoxin h system from wheat (2002), Biochem. J., 367, 491-497.
[Krnajski 2000] Krnajski, Z.; Gilberger, T.W.; Walter, R.D.; Muller, S. Intersubunit interactions in Plasmodium falciparum thioredoxin reductase (2000), J. Biol. Chem., 275, 40874-40878.
[Liu 1997] Liu, S.Y.; Stadtman, T. Heparin-binding properties of selenium-containing thioredoxin reductase from HeLa cells and human lung adenocarcinoma cells (1997), Proc. Natl. Acad. Sci. USA, 94, 6138-6141.
[Tamura 1996] Tamura, T.; Stadtman, T.C. A new selenoprotein from human lung adenocarcinoma cells: purification, properties, and thioredoxin reductase activity (1996), Proc. Natl. Acad. Sci. USA, 93, 1006-1011.
[Zhong 2000] Zhong, L.; Holmgren, A. Essential role of selenium in the catalytic activities of mammalian thioredoxin reductase revealed by characterization of recombinant enzymes with selenocysteine mutations (2000), J. Biol. Chem., 275, 18121-18128.
[Gilberger 1997] Gilberger, T.W.; Walter, R.D.; Muller, S. Identification and characterization of the functional amino acids at the active site of the large thioredoxin reductase from Plasmodium falciparum (1997), J. Biol. Chem., 272, 29584-29589.
[Nordberg 1998] Nordberg, J.; Zhong, L.; Holmgren, A.; Arner, E.S.J. Mammalian thioredoxin reductase is irreversibly inhibited by dinitrohalobenzenes by alkylation of both the redox active selenocysteine and its neighboring cysteine residue (1998), J. Biol. Chem., 273, 10835-10842.
[Veine 1998] Veine, D.M.; Mulrooney, S.B.; Wang, P.F.; Williams, C.H., Jr. Formation and properties of mixed disulfides between thioredoxin reductase from Escherichia coli and thioredoxin: evidence that cysteine-138 functions to initiate dithiol-disulfide interchange and to accept the reducing equivalent from reduced flavin (1998), Protein Sci., 7, 1441-1450.
[Gromer 2002] Gromer, S.; Gross, J.H. Methylseleninate is a substrate rather than an inhibitor of mammalian thioredoxin reductase: implications for the antitumor effects of selenium (2002), J. Biol. Chem., 277, 9701-9706.
[Missirlis 2002] Missirlis, F.; Ulschmid, J.K.; Hirosawa-Takamori, M.; Gronke, S.; Schafer, U.; Becker, K.; Phillips, J.P.; Jackle, H. Mitochondrial and cytoplasmic thioredoxin reductase variants encoded by a single Drosophila gene are both essential for viability (2002), J. Biol. Chem., 277, 11521-11526.
[Watabe 1999] Watabe, S.; Makino, Y.; Ogawa, K.; Hiroi, T.; Yamamoto, Y.; Takahashi, S.Y. Mitochondrial thioredoxin reductase in bovine adrenal cortex its purification, properties, nucleotide/amino acid sequences, and identification of selenocysteine (1999), Eur. J. Biochem., 264, 74-84.
[Wang 1998] Wang, P.F.; Marcinkeviciene, J.; Williams, C.H., Jr.; Blanchard, J.S. Thioredoxin Reductase-Thioredoxin Fusion Enzyme from Mycobacterium leprae: Comparison with the Separately Expressed Thioredoxin Reductase (1998), Biochemistry, 37, 16378-16389.
[Gorlatov 1999] Gorlatov, S.N.; Stadtman, T.C. Human selenium-dependent thioredoxin reductase from HeLa cells: properties of forms with differing heparin affinities (1999), Arch. Biochem. Biophys., 369, 133-142.
[Jeon 2002] Jeon, S.J.; Ishikawa, K. Identification and characterization of thioredoxin and thioredoxin reductase from Aeropyrum pernix K1 (2002), Eur. J. Biochem., 269, 5423-5430.
[Bauer 2003a] Bauer, H.; Gromer, S.; Urbani, A.; Schnölzer, M.; Schirmer, R.H.; Müller, H.M. Thioredoxin reductase from the malaria mosquito Anopheles gambiae (2003), Eur. J. Biochem., 270, 4272-4281.
[Nalvarte 2004] Nalvarte, I.; Damdimopoulos, A.E.; Spyrou, G. Human mitochondrial thioredoxin reductase reduces cytochrome c and confers resistance to complex III inhibition (2004), Free Radic. Biol. Med., 36, 1270-1278.
[Xia 2003] Xia, L.; Nordman, T.; Olsson, J.M.; Damdimopoulos, A.; Bjorkhem-Bergman, L.; Nalvarte, I.; Eriksson, L.C.; Arner, E.S.; Spyrou, G.; Bjornstedt, M. The mammalian cytosolic selenoenzyme thioredoxin reductase reduces ubiquinone. A novel mechanism for defense against oxidative stress (2003), J. Biol. Chem., 278, 2141-2146.
[Maggioli 2004] Maggioli, G.; Piacenza, L.; Carambula, B.; Carmona, C. Purification, characterization, and immunolocalization of a thioredoxin reductase from adult (2004), J. Parasitol., 90, 205-211.
[Rendon 2004] Rendon, J.L.; del Arenal, I.P.; Guevara-Flores, A.; Uribe, A.; Plancarte, A.; Mendoza-Hernandez, G. Purification, characterization and kinetic properties of the multifunctional thioredoxin-glutathione reductase from Taenia crassiceps metacestode (cysticerci) (2004), Mol. Biochem. Parasitol., 133, 61-69.
[Lacey 2006] Lacey, B.M.; Hondal, R.J. Characterization of mitochondrial thioredoxin reductase from C. elegans (2006), Biochem. Biophys. Res. Commun., 346, 629-636.
[Lu 2006] Lu, J.; Papp, L.V.; Fang, J.; Rodriguez-Nieto, S.; Zhivotovsky, B.; Holmgren, A. Inhibition of Mammalian thioredoxin reductase by some flavonoids: implications for myricetin and quercetin anticancer activity (2006), Cancer Res., 66, 4410-4418.
[Urig 2006] Urig, S.; Lieske, J.; Fritz-Wolf, K.; Irmler, A.; Becker, K. Truncated mutants of human thioredoxin reductase 1 do not exhibit glutathione reductase activity (2006), FEBS Lett., 580, 3595-3600.
[Johansson 2006] Johansson, L.; Arscott, L.D.; Ballou, D.P.; Williams, C.H.; Arner, E.S. Studies of an active site mutant of the selenoprotein thioredoxin reductase: the Ser-Cys-Cys-Ser motif of the insect orthologue is not sufficient to replace the Cys-Sec dyad in the mammalian enzyme (2006), Free Radic. Biol. Med., 41, 649-656.
[Fang 2006] Fang, J.; Holmgren, A. Inhibition of thioredoxin and thioredoxin reductase by 4-hydroxy-2-nonenal in vitro and in vivo (2006), J. Am. Chem. Soc., 128, 1879-1885.
[Turanov 2006] Turanov, A.A.; Su, D.; Gladyshev, V.N. Characterization of alternative cytosolic forms and cellular targets of mouse mitochondrial thioredoxin reductase (2006), J. Biol. Chem., 281, 22953-22963.
[Gray 2007] Gray, J.P.; Heck, D.E.; Mishin, V.; Smith, P.J.; Hong, J.Y.; Thiruchelvam, M.; Cory-Slechta, D.A.; Laskin, D.L.; Laskin, J.D. Paraquat increases cyanide-insensitive respiration in murine lung epithelial cells by activating an NAD(P)H: paraquat oxidoreductase: Identification of the enzyme as thioredoxin reductase (2007), J. Biol. Chem., 282, 7939-7949.
[Alkhalfioui 2006] Alkhalfioui, F.; Renard, M.; Montrichard, F. Unique properties of NADP-thioredoxin reductase C in legumes (2006), J. Exp. Bot., 58, 969-978.
[Karunasinghe 2006] Karunasinghe, N.; Ferguson, L.R.; Tuckey, J.; Masters, J. Hemolysate thioredoxin reductase and glutathione peroxidase activities correlate with serum selenium in a group of New Zealand men at high prostate cancer risk (2006), J. Nutr., 136, 2232-2235.
[Powis 2006] Powis, G.; Wipf, P.; Lynch, S.M.; Birmingham, A.; Kirkpatrick, D.L. Molecular pharmacology and antitumor activity of palmarumycin-based inhibitors of thioredoxin reductase (2006), Mol. Cancer Ther., 5, 630-636.
[Kang 2006] Kang, H.J.; Hong, S.M.; Kim, B.C.; Park, E.H.; Ahn, K.; Lim, C.J. Effects of heterologous expression of thioredoxin reductase on the level of reactive oxygen species in COS-7 cells (2006), Mol. Cell, 22, 113-118.
[Omata 2006] Omata, Y.; Folan, M.; Shaw, M.; Messer, R.L.; Lockwood, P.E.; Hobbs, D.; Bouillaguet, S.; Sano, H.; Lewis, J.B.; Wataha, J.C. Sublethal concentrations of diverse gold compounds inhibit mammalian cytosolic thioredoxin reductase (TrxR1) (2006), Toxicol. In Vitro, 20, 882-890.
[Ruocco 2004] Ruocco, M.R.; Ruggiero, A.; Masullo, L.; Arcari, P.; Masullo, M. A 35 kDa NAD(P)H oxidase previously isolated from the archaeon Sulfolobus solfataricus is instead a thioredoxin reductase. (2004), Biochimie, 86, 883-892.
[Eckenroth 2007a] Eckenroth, B.E.; Rould, M.A.; Hondal, R.J.; Everse, S.J. Structural and biochemical studies reveal differences in the catalytic mechanisms of mammalian and Drosophila melanogaster thioredoxin reductases (2007), Biochemistry, 46, 4694-4705.
[Eckenroth 2007b] Eckenroth, B.E.; Lacey, B.M.; Lothrop, A.P.; Harris, K.M.; Hondal, R.J. Investigation of the C-terminal redox center of high-Mr thioredoxin reductase by protein engineering and semisynthesis (2007), Biochemistry, 46, 9472-9483.
[Hu 2007] Hu, Y.; Urig, S.; Koncarevic, S.; Wu, X.; Fischer, M.; Rahlfs, S.; Mersch-Sundermann, V.; Becker, K. Glutathione- and thioredoxin-related enzymes are modulated by sulfur-containing chemopreventive agents (2007), Biol. Chem., 388, 1069-1081.
[Qiu 2008] Qiu, X.; Liu, Z.; Shao, W.Y.; Liu, X.; Jing, D.P.; Yu, Y.J.; An, L.K.; Huang, S.L.; Bu, X.Z.; Huang, Z.S.; Gu, L.Q. Synthesis and evaluation of curcumin analogues as potential thioredoxin reductase inhibitors (2008), Bioorg. Med. Chem., 16, 8035-8041.
[Liu 2008] Liu, Z.; Du, Z.Y.; Huang, Z.S.; Lee, K.S.; Gu, L.Q. Inhibition of thioredoxin reductase by curcumin analogs (2008), Biosci. Biotechnol. Biochem., 72, 2214-2218.
[Chew 2008] Chew, E.H.; Lu, J.; Bradshaw, T.D.; Holmgren, A. Thioredoxin reductase inhibition by antitumor quinols: a quinol pharmacophore effect correlating to antiproliferative activity (2008), FASEB J., 22, 2072-2083.
[Stenbaek 2008] Stenbaek, A.; Hansson, A.; Wulff, R.P.; Hansson, M.; Dietz, K.J.; Jensen, P.E. NADPH-dependent thioredoxin reductase and 2-Cys peroxiredoxins are needed for the protection of Mg-protoporphyrin monomethyl ester cyclase (2008), FEBS Lett., 582, 2773-2778.
[Arias 2007] Arias, D.G.; Gutierrez, C.E.; Iglesias, A.A.; Guerrero, S.A. Thioredoxin-linked metabolism in Entamoeba histolytica (2007), Free Radic. Biol. Med., 42, 1496-1505.
[Marzano 2007] Marzano, C.; Gandin, V.; Folda, A.; Scutari, G.; Bindoli, A.; Rigobello, M.P. Inhibition of thioredoxin reductase by auranofin induces apoptosis in cisplatin-resistant human ovarian cancer cells (2007), Free Radic. Biol. Med., 42, 872-881.
[Trandafir 2007] Trandafir, F.; Hoogewijs, D.; Altieri, F.; Rivetti di Val Cervo, P.; Ramser, K.; Van Doorslaer, S.; Vanfleteren, J.R.; Moens, L.; Dewilde, S. Neuroglobin and cytoglobin as potential enzyme or substrate (2007), Gene, 398, 103-113.
[Bacon 2007] Bacon, J.R.; Plumb, G.W.; Howie, A.F.; Beckett, G.J.; Wang, W.; Bao, Y. Dual action of sulforaphane in the regulation of thioredoxin reductase and thioredoxin in human HepG2 and Caco-2 cells (2007), J. Agric. Food Chem., 55, 1170-1176.
[Cao 2007] Cao, Z.; Bhella, D.; Lindsay, J.G. Reconstitution of the mitochondrial PrxIII antioxidant defence pathway: general properties and factors affecting PrxIII activity and oligomeric state (2007), J. Mol. Biol., 372, 1022-1033.
[Shahpiri 2008] Shahpiri, A.; Svensson, B.; Finnie, C. The NADPH-dependent thioredoxin reductase/thioredoxin system in germinating barley seeds: gene expression, protein profiles, and interactions between isoforms of thioredoxin h and thioredoxin reductase (2008), Plant Physiol., 146, 789-799.
[Angelucci 2008] Angelucci, F.; Miele, A.E.; Boumis, G.; Dimastrogiovanni, D.; Brunori, M.; Bellelli, A. Glutathione reductase and thioredoxin reductase at the crossroad: the structure of Schistosoma mansoni thioredoxin glutathione reductase (2008), Proteins, 72, 936-945.
[Lacey 2008] Lacey, B.M.; Eckenroth, B.E.; Flemer, S.; Hondal, R.J. Selenium in thioredoxin reductase: a mechanistic perspective (2008), Biochemistry, 47, 12810-12821.
[Zhang 2009] Zhang, Z.; Bao, R.; Zhang, Y.; Yu, J.; Zhou, C.Z.; Chen, Y. Crystal structure of Saccharomyces cerevisiae cytoplasmic thioredoxin reductase Trr1 reveals the structural basis for species-specific recognition of thioredoxin (2009), Biochim. Biophys. Acta, 1794, 124-128.
[Ruggiero 2009] Ruggiero, A.; Masullo, M.; Ruocco, M.R.; Grimaldi, P.; Lanzotti, M.A.; Arcari, P.; Zagari, A.; Vitagliano, L. Structure and stability of a thioredoxin reductase from Sulfolobus solfataricus: a thermostable protein with two functions (2009), Biochim. Biophys. Acta, 1794, 554-562.
[Du 2009] Du, Y.; Wu, Y.; Cao, X.; Cui, W.; Zhang, H.; Tian, W.; Ji, M.; Holmgren, A.; Zhong, L. Inhibition of mammalian thioredoxin reductase by black tea and its constituents: implications for anticancer actions (2009), Biochimie, 91, 434-444.
[Perez-Ruiz 2009a] Perez-Ruiz, J.M.; Cejudo, F.J. A proposed reaction mechanism for rice NADPH thioredoxin reductase C, an enzyme with protein disulfide reductase activity (2009), FEBS Lett., 583, 1399-1402.
[Rengby 2009] Rengby, O.; Cheng, Q.; Vahter, M.; Joernvall, H.; Arner, E.S. Highly active dimeric and low-activity tetrameric forms of selenium-containing rat thioredoxin reductase 1 (2009), Free Radic. Biol. Med., 46, 893-904.
[Chew 2010] Chew, E.H.; Nagle, A.A.; Zhang, Y.; Scarmagnani, S.; Palaniappan, P.; Bradshaw, T.D.; Holmgren, A.; Westwell, A.D. Cinnamaldehydes inhibit thioredoxin reductase and induce Nrf2: potential candidates for cancer therapy and chemoprevention (2010), Free Radic. Biol. Med., 48, 98-111.
[Araie 2008] Araie, H.; Suzuki, I.; Shiraiwa, Y. Identification and characterization of a selenoprotein, thioredoxin reductase, in a unicellular marine haptophyte alga, Emiliania huxleyi (2008), J. Biol. Chem., 283, 35329-35336.
[Cheng 2009] Cheng, Q.; Sandalova, T.; Lindqvist, Y.; Arner, E.S. Crystal structure and catalysis of the selenoprotein thioredoxin reductase 1 (2009), J. Biol. Chem., 284, 3998-4008.
[Kirchsteiger 2009] Kirchsteiger, K.; Pulido, P.; Gonzalez, M.; Cejudo, F.J. NADPH thioredoxin reductase C controls the redox status of chloroplast 2-Cys peroxiredoxins in Arabidopsis thaliana (2009), Mol. Plant, 2, 298-307.
[Perez-Ruiz 2009b] Perez-Ruiz, J.M.; Gonzalez, M.; Spinola, M.C.; Sandalio, L.M.; Cejudo, F.J. The quaternary structure of NADPH thioredoxin reductase C is redox-sensitive (2009), Mol. Plant, 2, 457-467.
[Hondal 2011] Hondal, R.J.; Ruggles, E.L. Differing views of the role of selenium in thioredoxin reductase (2011), Amino Acids, 41, 73-89.
[Tibodeau 2009] Tibodeau, J.; Benson, L.; Isham, C.; Owen, W.; Bible, K. The anticancer agent chaetocin is a competitive substrate and inhibitor of thioredoxin reductase (2009), Antioxid. Redox Signal., 11, 1097-1106.
[Sorrentino 2011] Sorrentino, F.; Karioti, A.; Gratteri, P.; Rigobello, M.P.; Scutari, G.; Messori, L.; Bindoli, A.; Chioccioli, M.; Gabbiani, C.; Bergonzi, M.C.; Bilia, A.R. Hypericins and thioredoxin reductase: Biochemical and docking studies disclose the molecular basis for effective inhibition by naphthodianthrones (2011), Bioorg. Med. Chem., 19, 631-641.
[Machida 2009] Machida, T.; Kato, E.; Ishibashi, A.; Sato, J.; Kawasaki, S.; Niimura, Y.; Honjoh, K.; Miyamoto, T. Expression pattern of a chloroplast NADPH-dependent thioredoxin reductase in Chlorella vulgaris during hardening and its interaction with 2-Cys peroxiredoxin (2009), Biosci. Biotechnol. Biochem., 73, 695-701.
[Javvadi 2010] Javvadi, P.; Hertan, L.; Kosoff, R.; Datta, T.; Kolev, J.; Mick, R.; Tuttle, S.W.; Koumenis, C. Thioredoxin reductase-1 mediates curcumin-induced radiosensitization of squamous carcinoma cells (2010), Cancer Res., 70, 1941-1950.
[Vergara 2010] Vergara, E.; Casini, A.; Sorrentino, F.; Zava, O.; Cerrada, E.; Rigobello, M.P.; Bindoli, A.; Laguna, M.; Dyson, P.J. Anticancer therapeutics that target selenoenzymes: synthesis, characterization, in vitro cytotoxicity, and thioredoxin reductase inhibition of a series of gold(I) complexes containing hydrophilic phosphine ligands (2010), ChemMedChem, 5, 96-102.
[Myers 2009] Myers, J.M.; Myers, C.R. The effects of hexavalent chromium on thioredoxin reductase and peroxiredoxins in human bronchial epithelial cells (2009), Free Radic. Biol. Med., 47, 1477-1485.
[Prast-Nielsen 2010] Prast-Nielsen, S.; Cebula, M.; Pader, I.; Arner, E.S. Noble metal targeting of thioredoxin reductase--covalent complexes with thioredoxin and thioredoxin-related protein of 14 kDa triggered by cisplatin (2010), Free Radic. Biol. Med., 49, 1765-1778.
[Lo 2009] Lo, Y.C.; Ko, T.P.; Su, W.C.; Su, T.L.; Wang, A.H. Terpyridine-platinum(II) complexes are effective inhibitors of mammalian topoisomerases and human thioredoxin reductase 1 (2009), J. Inorg. Biochem., 103, 1082-1092.
[Kapoor 2009] Kapoor, G.; Banyal, H.S. Glutathione reductase and thioredoxin reductase: novel antioxidant enzymes from Plasmodium berghei (2009), Korean J. Parasitol., 47, 421-424.
[Rigobello 2010] Rigobello, M.P.; Bindoli, A. Mitochondrial thioredoxin reductase purification, inhibitor studies, and role in cell signaling (2010), Methods Enzymol., 474, 109-122.
[Yan 2009] Yan, C.; Shieh, B.; Reigan, P.; Zhang, Z.; Colucci, M.A.; Chilloux, A.; Newsome, J.J.; Siegel, D.; Chan, D.; Moody, C.J.; Ross, D. Potent activity of indolequinones against human pancreatic cancer: identification of thioredoxin reductase as a potential target (2009), Mol. Pharmacol., 76, 163-172.
[Hudson 2010] Hudson, A.L.; Sotirchos, I.M.; Davey, M.W. Substrate specificity of the mitochondrial thioredoxin reductase of the parasitic nematode Haemonchus contortus (2010), Parasitol. Res., 107, 487-493.
[Negri 2010] Negri, A.; Rodriguez-Larrea, D.; Marco, E.; Jimenez-Ruiz, A.; Sanchez-Ruiz, J.; Gago, F. Protein-protein interactions at an enzyme-substrate interface: Characterization of transient reaction intermediates throughout a full catalytic cycle of Escherichia coli thioredoxin reductase (2010), Proteins Struct. Funct. Bioinform., 78, 36-51.
[Wulff 2011] Wulff, R.P.; Lundqvist, J.; Rutsdottir, G.; Hansson, A.; Stenbaek, A.; Elmlund, D.; Elmlund, H.; Jensen, P.E.; Hansson, M. The activity of barley NADPH-dependent thioredoxin reductase C is independent of the oligomeric state of the protein: tetrameric structure determined by cryo-electron microscopy (2011), Biochemistry, 50, 3713-3723.
[Arias 2012] Arias, D.G.; Regner, E.L.; Iglesias, A.A.; Guerrero, S.A. Entamoeba histolytica thioredoxin reductase: molecular and functional characterization of its atypical properties (2012), Biochim. Biophys. Acta, 1820, 1859-1866.
[Dai 2011] Dai, C.; Wang, M.H. Isolation and characterization of thioredoxin and NADPH-dependent thioredoxin reductase from tomato (Solanum lycopersicum) (2011), BMB Rep., 44, 692-697.
[Yuan 2010] Yuan, L.; Kim, H. Characterization of human cytosolic thioredoxin reductase by site-specific mutagenesis (2010), Bull. Korean Chem. Soc., 31, 3515-3516.
[Rackham 2011] Rackham, O.; Shearwood, A.M.; Thyer, R.; McNamara, E.; Davies, S.M.; Callus, B.A.; Miranda-Vizuete, A.; Berners-Price, S.J.; Cheng, Q.; Arner, E.S.; Filipovska, A. Substrate and inhibitor specificities differ between human cytosolic and mitochondrial thioredoxin reductases: Implications for development of specific inhibitors (2011), Free Radic. Biol. Med., 50, 689-699.
[Yang 2010b] Yang, X.; Ma, K. Characterization of a thioredoxin-thioredoxin reductase system from the hyperthermophilic bacterium Thermotoga maritima (2010), J. Bacteriol., 192, 1370-1376.
[Seo 2010] Seo, H.J.; Lee, Y.N. Characterization of Deinococcus radiophilus thioredoxin reductase active with both NADH and NADPH (2010), J. Microbiol., 48, 637-643.
[de Freitas 2011] de Freitas, A.S.; Rocha, J.B. Diphenyl diselenide and analogs are substrates of cerebral rat thioredoxin reductase: a pathway for their neuroprotective effects (2011), Neurosci. Lett., 503, 1-5.
[McCarver 2014] McCarver, A.C.; Lessner, D.J. Molecular characterization of the thioredoxin system from Methanosarcina acetivorans (2014), FEBS J., 281, 4598-7611.
[Regner 2014] Regner, E.L.; Thompson, C.S.; Iglesias, A.A.; Guerrero, S.A.; Arias, D.G. Biochemical characterization of thioredoxin reductase from Babesia bovis (2014), Biochimie, 99, 44-53 .
[Lu 2013] Lu, J.; Vlamis-Gardikas, A.; Kandasamy, K.; Zhao, R.; Gustafsson, T.; Engstrand, L.; Hoffner, S.; Engman, L.; Holmgren, A. Inhibition of bacterial thioredoxin reductase An antibiotic mechanism targeting bacteria lacking glutathione (2013), FASEB J., 27, 1394-1403 .
[Bernal-Bayard 2014] Bernal-Bayard, P.; Ojeda, V.; Hervas, M.; Cejudo, F.J.; Navarro, J.A.; Velazquez-Campoy, A.; Perez-Ruiz, J.M. Molecular recognition in the interaction of chloroplast 2-Cys peroxiredoxin with NADPH-thioredoxin reductase C (NTRC) and thioredoxin x (2014), FEBS Lett., 588, 4342-4347 .
[Sasoni 2016] Sasoni, N.; Iglesias, A.A.; Guerrero, S.A.; Arias, D.G. Functional thioredoxin reductase from pathogenic and free-living Leptospira spp. (2016), Free Radic. Biol. Med., 97, 1-13 .
[Choi 2016] Choi, A.R.; Kim, M.S.; Kang, S.G.; Lee, H.S. Dimethyl sulfoxide reduction by a hyperhermophilic archaeon Thermococcus onnurineus NA1 via a cysteine-cystine redox shuttle (2016), J. Microbiol., 54, 31-38 .
[Smiri 2013] Smiri, M.; Jelali, N.; El Ghoul, J. Cadmium affects the NADP-thioredoxin reductase/thioredoxin system in germinating pea seeds (2013), J. Plant Interact., 8, 125-133 .
[Tamaki 2015] Tamaki, S.; Maruta, T.; Sawa, Y.; Shigeoka, S.; Ishikawa, T. Biochemical and physiological analyses of NADPH-dependent thioredoxin reductase isozymes in Euglena gracilis (2015), Plant Sci., 236, 29-36 .
[Kirkensgaard 2014] Kirkensgaard, K.; Hagglund, P.; Shahpiri, A.; Finnie, C.; Henriksen, A.; Svensson, B. A novel twist on molecular interactions between thioredoxin and nicotinamide adenine dinucleotide phosphate-dependent thioredoxin reductase (2014), Proteins, 82, 607-619 .
[Temel 2017] Temel, Y.; Kufrevioglu, Ã.; Ciftci, M. Investigation of the effects of purification and characterization of turkey (Meleagris gallopavo) liver mitochondrial thioredoxin reductase enzyme and some metal ions on enzyme activity (2017), Turk. J. Chem., 41, 48-60 .
[Kashima 2003] Kashima, Y.; Ishikawa, K. A hyperthermostable novel protein-disulfide oxidoreductase is reduced by thioredoxin reductase from hyperthermophilic archaeon Pyrococcus horikoshii (2003), Arch. Biochem. Biophys., 418, 179-185 .
[Jung 2020] Jung, H.-C.; Lim , J.K.; Yang, T.-J.; Kang, S.G.; Lee, H.S. Direct electron transfer between the frhAGB-encoded hydrogenase and thioredoxin reductase in the nonmethanogenic archaeon Thermococcus onnurineus NA1 (2020), Appl. Environ. Microbiol., 86, e02630-19 .
[Shoor 2021] Shoor, M.; Gudim, I.; Hersleth, H.P.; Hammerstad, M. Thioredoxin reductase from Bacillus cereus exhibits distinct reduction and NADPH-binding properties (2021), FEBS open bio, 11, 3019-3031 .
[Montrichard 2019] Montrichard, F.; Frendo, P.; Rey, P.; Buchanan, B. Role of thioredoxins and NADP-thioredoxin reductases in legume seeds and seedlings (2019), The Model Legume Medicago truncatula (ed. de Bruijn F.), 2019, 80-91 .